Automatic matches of the figure's words to Homo sapiens gene names (unchecked): TUFM, RPL19, CRK, DDX21, YBX1, ITPR3, CALM1, ELAVL1, ILF3, PCBP1, DHX9, FXR1, MOV10, PCBP2, DDX1, DDX3X

Caption: Interaction network of innate immunity related proteins. The proteins classified as belonging to innate immune response pathway were analyzed by STRING database and an interaction network was generated using Cytoscape. The edges connecting NS1 and known NS1-interacting host proteins are represented by dashed lines and the NS1-interacting host protein nodes are highlighted by an octagon shaped border. Nodes represent the proteins in the network. Edges represent the interaction connecting the two nodes.
Paper: Networks of Host Factors that Interact with NS1 Protein of Influenza A Virus. Sathya N. Thulasi Raman, et al. Front Microbiol. 2016;7:654. PMC4855030, FIGURE 5
Pathway figure: Interaction network of innate immunity related proteins
